Lipid IV(A) biosynthesis in Cupriavidus metallidurans (strain ATCC 43123 / DSM 2839 / NBRC 102507 / CH34) (Ralstonia metallidurans)

Class: Glycolipid biosynthesis

Sub-pathway: lipid IV(A) from (3R)-3-hydroxytetradecanoyl-[acyl-carrier-protein] and UDP-N-acetyl-alpha-D-glucosamine
Step 1 of 6: Acyl-[acyl-carrier-protein]--UDP-N-acetylglucosamine O-acyltransferase, gene lpxA (Rmet_1447), UniProt Q1LNE6, EC 2.3.1.129
  a (3R)-hydroxyacyl-[ACP] + UDP-N-acetyl-alpha-D-glucosamine = a UDP-3-O-[(3R)-3-hydroxyacyl]-N-acetyl-alpha-D-glucosamine + holo-[ACP] [RHEA:67812]
  Location: Cytoplasm
  Evidence for the pathway: by sequence model
Step 2 of 6: UDP-3-O-acyl-N-acetylglucosamine deacetylase, gene lpxC (Rmet_3121), UniProt Q1LIN3, EC 3.5.1.108
  a UDP-3-O-[(3R)-3-hydroxyacyl]-N-acetyl-alpha-D-glucosamine + H2O = a UDP-3-O-[(3R)-3-hydroxyacyl]-alpha-D-glucosamine + acetate [RHEA:67816]
  Cofactors: Zn(2+)
  Function: Catalyzes the hydrolysis of UDP-3-O-myristoyl-N-acetylglucosamine to form UDP-3-O-myristoylglucosamine and acetate, the committed step in lipid A biosynthesis.
  Evidence for the pathway: by sequence model
Step 6 of 6: Tetraacyldisaccharide 4'-kinase, gene lpxK (Rmet_0535), UniProt Q1LR05, EC 2.7.1.130
  a lipid A disaccharide + ATP = a lipid IVA + ADP + H(+) [RHEA:67840]
  Evidence for the pathway: by sequence model
